NAD(+) biosynthesis in Rubrobacter xylanophilus (strain DSM 9941 / JCM 11954 / NBRC 16129 / PRD-1)

Class: Cofactor biosynthesis

Sub-pathway: deamido-NAD(+) from nicotinate D-ribonucleotide
Step 1 of 1: Probable nicotinate-nucleotide adenylyltransferase, gene nadD (Rxyl_1522), UniProt Q1AVU4, EC 2.7.7.18
  nicotinate beta-D-ribonucleotide + ATP + H(+) = deamido-NAD(+) + diphosphate [RHEA:22860]
  Evidence for the pathway: by sequence model
